RHEA:53656: (5S,6R)-dihydroxy-(7E,9E,11Z,14Z)-eicosatetraenoate + O2 = (5S,6R)-dihydroxy-(15S)-hydroperoxy-(7E,9E,11Z,13E)-eicosatetraenoate

Left side:
- (5S,6R)-dihydroxy-(7E,9E,11Z,14Z)-eicosatetraenoate [(5S,6R)-dihydroxy-(7E,9E,11Z,14Z)-icosatetraenoate]: CHEBI:137542; formula C20H31O4, charge -1; SMILES CCCCC/C=C\C/C=C\C=C\C=C\[C@@H](O)[C@@H](O)CCCC(=O)[O-]
- O2 [dioxygen]: CHEBI:15379; formula O2, charge 0; SMILES O=O
Right side:
- (5S,6R)-dihydroxy-(15S)-hydroperoxy-(7E,9E,11Z,13E)-eicosatetraenoate [(5S,6R)-dihydroxy-(15S)-hydroperoxy-(7E,9E,11Z,13E)-icosatetraenoate]: CHEBI:137547; formula C20H31O6, charge -1; SMILES CCCCC[C@@H](/C=C/C=C\C=C\C=C\[C@@H](O)[C@@H](O)CCCC(=O)[O-])OO
Reaction SMILES (left to right): CCCCC/C=C\C/C=C\C=C\C=C\[C@@H](O)[C@@H](O)CCCC(=O)[O-].O=O>>CCCCC[C@@H](/C=C/C=C\C=C\C=C\[C@@H](O)[C@@H](O)CCCC(=O)[O-])OO
Status: approved, chemically balanced.

Enzymes curated in Swiss-Prot (2 proteins, 2 organisms):
- Homo sapiens (Human): ALOX15B, Polyunsaturated fatty acid lipoxygenase ALOX15B (O15296; physiological direction left-to-right; experimental; PMID:27145229)
- Rattus norvegicus (Rat): Alox15b, Polyunsaturated fatty acid lipoxygenase ALOX15B (Q8K4F2; physiological direction left-to-right; by similarity)

Literature: PMID:27145229
